A compound

Properties:
Formula: C22H24N2O8
Exact mass: 444.1533
Mol weight: 444.4346

Classification:
Lipids > PK  Polyketides > PK07 Linear tetracyclines

This compound is Doxycycline.
KEGG compound C06973

Comment:
Same as: D07876

Cross-references:
CAS: 564-25-0
PubChem: 9187
ChEBI: 50845
LIPIDMAPS: LMPK07000001
KNApSAcK: C00017127
PDB-CCD: DXT[PDBj]
3DMET: B02103
NIKKAJI: J6.511K
